Source: MetaCyc pathway diagram

Processes:
1. UDP-α-D-glucose + salicylate => H+ + salicylate 2-O-β-D-glucoside + UDP
   catalysed by: AtSGT1; UDP-glucose:scopoletin O-β-D-glucosyltransferase

The pathway described above is: salicylate glucosides biosynthesis IV

Identifier: PWY-6762
